MNXR123495: cis,cis-delta9,21-3-oxo-C40:2-[acyl-carrier protein] synthase

Reaction: O-[S-(7Z,19Z-octatriacontadienoylpantetheine)-4'-phosphoryl]-L-serine residue + H(+) + a malonyl-[acp] = O-[S-3-oxo-(9Z,21Z-tetracontadienoylpantetheine)-4'-phosphoryl]-L-serine residue + CO2 + a soluble [acyl-carrier protein]
Mass and charge balanced.
Compounds:
- O-[S-(7Z,19Z-octatriacontadienoylpantetheine)-4'-phosphoryl]-L-serine residue (MNXM11054; chebi:87885), C52H95N3O9PS*2, charge -1, SMILES [*]N[C@@H](COP(=O)([O-])OCC(C)(C)[C@@H](O)C(=O)NCCC(=O)NCCSC(=O)CCCCC/C=C\CCCCCCCCCC/C=C\CCCCCCCCCCCCCCCCCC)C([*])=O
- H(+) (MNXM1; mnx:PROTON), H, charge 1, SMILES [H+]
- a malonyl-[acp] (MNXM731939; metacycM:MALONYL-ACP), C17H26N3O11PS*2, charge -2, SMILES [*]N[C@@H](COP(=O)([O-])OCC(C)(C)[C@@H](O)C(=O)NCCC(=O)NCCSC(=O)CC(=O)[O-])C([*])=O
- O-[S-3-oxo-(9Z,21Z-tetracontadienoylpantetheine)-4'-phosphoryl]-L-serine residue (MNXM11059; chebi:87886), C54H97N3O10PS*2, charge -1, SMILES [*]N[C@@H](COP(=O)([O-])OCC(C)(C)[C@@H](O)C(=O)NCCC(=O)NCCSC(=O)CC(=O)CCCCC/C=C\CCCCCCCCCC/C=C\CCCCCCCCCCCCCCCCCC)C([*])=O
- CO2 (MNXM13; chebi:16526), CO2, charge 0, SMILES O=C=O
- a soluble [acyl-carrier protein] (MNXM740695; metacycM:ACP), C14H25N3O8PS*2, charge -1, SMILES [*]N[C@@H](COP(=O)([O-])OCC(C)(C)[C@@H](O)C(=O)NCCC(=O)NCCS)C([*])=O
EC numbers: 2.3.1.294 (meromycolic acid 3-oxoacyl-(acyl carrier protein) synthase II)

The same reaction in each source database:
- MetaCyc RXN1G-172 (cis,cis-delta9,21-3-oxo-C40:2-[acyl-carrier protein] synthase): a cis,cis-delta7,19-C38:2-[acp] + a malonyl-[acp] + H+ => a cis,cis-delta9,21-3-oxo-C40:2-[acp] + a soluble [acyl-carrier protein] + CO2
